(7,8-dihydropterin-6-yl)methyl-diphosphate:4-(beta-D-ribofuranosyl)aniline-5'-phosphate 6-hydroxymethyl-7,8-dihydropterintransferase
KEGG reaction R10339

Equation:
6-Hydroxymethyl-7,8-dihydropterin diphosphate + 4-(beta-D-Ribofuranosyl)aniline 5'-phosphate <=> N-[(7,8-Dihydropterin-6-yl)methyl]-4-(beta-D-ribofuranosyl)aniline 5'-phosphate + Diphosphate

Compounds:
* Diphosphate (C00013, H4P2O7)
* 6-Hydroxymethyl-7,8-dihydropterin diphosphate (C04807, C7H11N5O8P2)
* 4-(beta-D-Ribofuranosyl)aniline 5'-phosphate (C20559, C11H16NO7P)
* N-[(7,8-Dihydropterin-6-yl)methyl]-4-(beta-D-ribofuranosyl)aniline 5'-phosphate (C20562, C18H23N6O8P)

Substrate-product pairs:
* 4-(beta-D-Ribofuranosyl)aniline 5'-phosphate / N-[(7,8-Dihydropterin-6-yl)methyl]-4-(beta-D-ribofuranosyl)aniline 5'-phosphate (RC00121)

Pathways:
* Folate biosynthesis (map00790)
* Biosynthesis of cofactors (map01240)

Enzymes:
* 7,8-dihydropterin-6-yl-methyl-4-(beta-D-ribofuranosyl)aminobenzene 5'-phosphate synthase (EC 2.5.1.105)

Orthologs:
* 7,8-dihydropterin-6-yl-methyl-4-(beta-D-ribofuranosyl)aminobenzene 5'-phosphate synthase (K06897)

Cross-references:
* RHEA: 35954
